phosphatidylinositol mannoside penta-mannose (tuberculosis) (cpd15924) in ModelSEED biochemistry

formula C74H134O38P, charge -1, mass 1661.0

BiGG PIM5

Formed in:
- GDP-mannose + phosphatidylinositol mannoside tetra-mannose (tuberculosis) <=> GDP + H+ + phosphatidylinositol mannoside penta-mannose (tuberculosis) (rxn10684)
Consumed in:
- GDP-mannose + phosphatidylinositol mannoside penta-mannose (tuberculosis) <=> GDP + H+ + phosphatidylinositol mannoside hexa-mannose (tuberculosis) (rxn10711)